Target: COQ4
Organism: Homo sapiens
Identifier: Q9Y3A0
Protein name: Ubiquinone biosynthesis protein COQ4 homolog, mitochondrial

Regulation collected from pathway and interaction resources:
1. AR (Androgen receptor) regulates transcription of COQ4 [HTRIdb; PMID 20610535]
2. ESR1 (Estrogen receptor) regulates transcription of COQ4 [HTRIdb; PMID 18414489]
3. FOXP3 (Forkhead box protein P3) regulates transcription of COQ4 [HTRIdb; PMID 20554955]

Intercellular roles and location: intracellular